Organism: Silicibacter TM1040
Source: RegPrecise 3
Regulator type: RNA regulatory element
Size: 1 genes in 1 operons
Method: comparative genomics reconstruction; positions are relative to the first gene's start codon

Regulated operons:
- metY. Element: ATCAAGACCCCGTGG... at -157 (score 61.6). Genes: metY (TM1040_1938): O-succinylhomoserine sulfhydrylase (EC 2.5.1.48) / O-acetylhomoserine sulfhydrylase (EC 2.5.1.49).

Regulon: SAM_alpha regulon
Biological process: Methionine biosynthesis
Effector: S-adenosylmethionine
Regulator family: RF00521
Regulog: SAM_alpha - Rhodobacterales
